SCF-FBW2
Type: complex
Organism: Homo sapiens
Identifier: SIGNOR-C525
Members: SKP1, CUL1, FBXW2

Targets:
SCF-FBW2 (complex) destabilizes GCM1 by polyubiquitination. PMID 15640526